TTF2 (Homo sapiens): relations recorded in Comparative Toxicogenomics Database
This database curates links between chemicals and genes. Its gene-to-gene pairs are inferred by rule, often only because both genes are linked to the same chemical, so the cited papers may not show a direct effect.

TTF2 has its expression controlled by PPARA [PMID 19710929].
TTF2 is affected by 17beta-estradiol [PMID 31614463]; 2,3,7,8-tetrachlorodibenzodioxine [PMID 21570461, 22298810, 22574217]; CGP 52608 [PMID 28238834]; FR900359 [PMID 37730182]; Resveratrol [PMID 19167446]; aflatoxin B1 [PMID 19770486, 20106945, 22100608, 27153756]; all-trans-retinoic acid [PMID 33167477]; atrazine [PMID 22378314]; butanal [PMID 26079696]; cadmium dichloride [PMID 26472689]; caffeine [PMID 35688186]; cobalt dichloride [PMID 19320972, 19376846]; copper(II) sulfate [PMID 19549813]; coumestrol [PMID 19167446]; crocidolite asbestos [PMID 29523930]; cyclosporin A [PMID 20106945]; dioxygen [PMID 26516004]; doxorubicin [PMID 29803840]; ketoconazole [PMID 36621641]; nickel atom [PMID 25583101]; paracetamol [PMID 22230336]; pirinixic acid [PMID 19710929]; progesterone [PMID 18070364]; ribonucleotide; sodium arsenite [PMID 29319823, 29361514, 34032870].
TTF2 is affected by sunitinib [PMID 31533062]; temozolomide [PMID 31758290]; trichostatin A [PMID 24935251]; troglitazone [PMID 19140230]; urethane [PMID 28818685]; valproic acid [PMID 23179753, 25979313, 29154799].
TTF2 is in a complex with RORA.